Possible Homo sapiens genes, matched automatically to the figure's text: TLR2, TLR4, MYD88, TLR8, TLR3, TLR7, IL1B

Caption: Schematic overview of TLR signaling pathway in neutrophilic and eosinophilic asthma. Gram-negative and Gram-positive bacteria as well as respiratory viruses (e.g., rhinovirus) are detected by TLRs. Subsequently, TLR3 and TLR7/8 trigger TRIF and MyD88 pathways, respectively, followed by the transcription of NF-κB in nucleus and the production of IL-4, IL-5, and IL-13, inducing eosinophilic asthma. TLR2 and TLR4 induce MyD88 and MyD88 as well as TRIF cascades, respectively, followed by the transcriptions of MAPK and NF-κB into nucleus, triggering the release of IL-1β and IL-8 and the onset of neutrophilic asthma. MAPK: mitogen-activated protein kinase; MyD88: myeloid differentiation primary-response gene 88; NF-κB: nuclear factor-κB; TLR: Toll-like receptor; TRIF: Toll/IL-1R (TIR) domain containing adaptor protein inducing IFN-β.
Paper: Holding the Inflammatory System in Check: TLRs and Their Targeted Therapy in Asthma. Zhiyong Dong, et al. Mediators Inflamm. 2016;2016:2180417. PMC4870363, F1
Pathway figure: Schematic overview of TLR signaling pathway in neutrophilic and eosinophilic asthma
